Map2k2 (MGI:MGI:1346867)
Organism: Mus musculus
Type: Gene Ontology causal activity model

Annotated activities:
- Map2k2 acts causally upstream of or within ERK1 and ERK2 cascade (occurs in right lung caudal lobe lobar bronchus mesenchyme) [genetic interaction: PMID 25100655]
- Map2k2 acts causally upstream of or within thymus development [genetic interaction: PMID 18952847]
- Map2k2 acts causally upstream of or within protein phosphorylation [genetic interaction: PMID 19047410]
- Map2k2 acts causally upstream of or within heart development [genetic interaction: PMID 18952847]
- Map2k2 acts causally upstream of or within epithelial cell proliferation involved in lung morphogenesis (occurs in left lung epithelium) [genetic interaction: PMID 25100655]
- Map2k2 acts causally upstream of or within lung morphogenesis [genetic interaction: PMID 25100655]
- Map2k2 acts causally upstream of or within epithelial cell proliferation involved in lung morphogenesis (occurs in right lung epithelium) [genetic interaction: PMID 25100655]
- Map2k2 acts causally upstream of or within regulation of axon regeneration [genetic interaction: PMID 24733831]
- Map2k2 acts causally upstream of or within ERK1 and ERK2 cascade (occurs in left lung lobar bronchus mesenchyme) [genetic interaction: PMID 25100655]
- Map2k2 acts causally upstream of or within face development [genetic interaction: PMID 18952847]
- Map2k2 acts causally upstream of or within positive regulation of axonogenesis [genetic interaction: PMID 24733831]
- Map2k2 acts causally upstream of or within trachea formation [genetic interaction: PMID 25100655]
- Map2k2 acts causally upstream of or within thyroid gland development [genetic interaction: PMID 18952847]
Other statements:
- Map2k2 (located in cytoplasm) [direct assay: PMID 23920377]